Reaction: H(+) (MNXM1) [side 1] + ADP (MNXM40333) [side 1] + 7-dehydrocholesterol (MNXM730454) [side 2] + phosphate (MNXM9) [side 1] = ATP (MNXM3) [side 1] + 7-dehydrocholesterol (MNXM730454) [side 1] + H2O (WATER) [side 1]
Mass and charge balanced. Transport between compartments.
Compounds:
- H(+) (MNXM1; mnx:PROTON), H, charge 1, SMILES [H+]
- ADP (MNXM40333; chebi:456216), C10H12N5O10P2, charge -3, SMILES NC1=NC=NC2=C1N=CN2[C@@H]1O[C@H](COP(=O)([O-])OP(=O)([O-])[O-])[C@@H](O)[C@H]1O
- 7-dehydrocholesterol (MNXM730454; chebi:17759), C27H44O, charge 0, SMILES CC(C)CCC[C@@H](C)[C@H]1CC[C@H]2C3=CC=C4C[C@@H](O)CC[C@]4(C)[C@H]3CC[C@]12C
- phosphate (MNXM9; chebi:43474), HO4P, charge -2, SMILES [H]OP(=O)([O-])[O-]
- ATP (MNXM3; chebi:30616), C10H12N5O13P3, charge -4, SMILES NC1=NC=NC2=C1N=CN2[C@@H]1O[C@H](COP(=O)([O-])OP(=O)([O-])OP(=O)([O-])[O-])[C@@H](O)[C@H]1O
- H2O (WATER; mnx:WATER), H2O, charge 0, SMILES [H]O[H]

The same reaction in each source database:
- BiGG: ADP C10H12N5O10P2 [cytosol] + H+ [cytosol] + Phosphate [cytosol] + Cholesta-5,7-dien-3beta-ol [extracellular] = ATP C10H12N5O13P3 [cytosol] + H2O H2O [cytosol] + Cholesta-5,7-dien-3beta-ol [cytosol]
- VMH: Water [cytosol] + ATP [cytosol] + cholesta-5,7-dien-3beta-ol [cytosol] => h [cytosol] + ADP [cytosol] + hydrogenphosphate [cytosol] + cholesta-5,7-dien-3beta-ol [extracellular]

Names: Transport of Cholesta-5, 7-Dien-3Beta-Ol, Active Transport

Source identifiers: BiGG 7DHCHSTEROLt, VMH 7DHCHSTEROLt
MetaNetX MNXR154129
